# hsa-miR-5707

Organism: Homo sapiens
Source: miRTarBase
Content: experimentally tested microRNA to target interactions; genes are those of the organism named

Weak evidence from HITS-CLIP, PMID 19536157 (1):
SH3TC2

Weak evidence from HITS-CLIP, PMID 23313552 (3):
ANKRD40, AP1S3, PDP2

Weak evidence from HITS-CLIP, PMID 23706177 (1):
- MAPK1IP1L (mitogen-activated protein kinase 1 interacting protein 1 like)

Weak evidence from HITS-CLIP, PMID 23824327 (5):
CASP16P CDKAL1 NRXN3 OGFRL1 PGAM5

Weak evidence from HITS-CLIP, PMID 27418678 (1):
- ANO8 (anoctamin 8)

Weak evidence from PAR-CLIP, PMID 20371350 (4):
MMP17, ZNF786, C17orf58, KLHL15

Weak evidence from PAR-CLIP, PMID 21572407 (2):
CDKN2AIP, ACBD5

Weak evidence from PAR-CLIP, PMID 22291592 (1):
ZNF607

Weak evidence from PAR-CLIP, PMID 26701625 (2):
- PLEKHG5 (pleckstrin homology and RhoGEF domain containing G5)
- ACACA (acetyl-CoA carboxylase alpha)

Weak evidence from PAR-CLIP, PMID 27292025 (3):
PPM1K, RIMBP3C, SACK1B
